(4R,5R)-4,5-Dihydroxycyclohexa-1(6),2-diene-1-carboxylate (cpd31291) in ModelSEED biochemistry

formula C7H7O4, charge -1, mass 156.0423; SMILES O=C([O-])C1=C[C@@H](O)[C@H](O)C=C1; InChIKey HEZMWWAKWCSUCB-PHDIDXHHSA-M

Synonyms: (3R,4R)-3,4-dihydroxy-3,4-dihydrobenzoate; (3R,4R)-3,4-dihydroxycyclohexa-1,5-diene-1-carboxylate; (3R,4R)-3,4-Dihydroxycyclohexa-1,5-diene-1-carboxylate; DCDC

KEGG C20710; MetaCyc CPD-15848; ChEBI 75717

Formed in:
- H2O + Chorismate => Pyruvate + (4R,5R)-4,5-Dihydroxycyclohexa-1(6),2-diene-1-carboxylate (rxn40341, EC 3.3.2.13)
- Shikimate => H2O + (4R,5R)-4,5-Dihydroxycyclohexa-1(6),2-diene-1-carboxylate (rxn60501)
Consumed in:
- ATP + CoA + (4R,5R)-4,5-Dihydroxycyclohexa-1(6),2-diene-1-carboxylate <=> PPi + AMP + (3R,4R)-3,4-dihydroxycyclohexa-1,5-diene-1-carbonyl-CoA (rxn58048)